Text mining of the figure suggests these Homo sapiens genes: HMGCS1, DHCR7, HMGCR, MVK, SC5D, NSDHL, PMVK, IDI1, MVD, LSS, FDPS, SQLE, FDFT1

Caption: Enzymatic reactions are marked by arrows. Enzyme encoding genes in boxes are colored red or blue, respectively, to indicate up- or down-regulation in DUhTP compared to control DUC. Different colors in a box for the same gene indicate various probe sets with differing expression. Genes with up-regulated fold change >2 are colored in pale magenta.
Paper: Advanced Running Performance by Genetic Predisposition in Male Dummerstorf Marathon Mice (DUhTP) Reveals Higher Sterol Regulatory Element-Binding Protein (SREBP) Related mRNA Expression in the Liver and Higher Serum Levels of Progesterone. Daniela Ohde, et al. PLoS One. 2016;11(1):e0146748. PMC4723140, F3
Pathway figure: Advanced Running Performance by Genetic Predisposition in Male Dummerstorf Marathon Mice (DUhTP) Reveals Higher Sterol Regulatory Element-Binding Protein (SREBP) Related mRNA Expression in the Liver and Higher Serum Levels of Progesterone
